BioModels BIOMD0000001015: Jarrah2014 - mathematical model of the immune response in muscle degeneration and subsequent regeneration in Duchenne muscular dystrophy in mdx mice

Organism: Mus musculus
Publication: PMID 25013809
Annotated as: NCIT:C17930, NCIT:C33558, NCIT:C75482, NCIT:C120876

Duchenne muscular dystrophy (DMD) is a genetic disease that results in the death of affected boys by early adulthood.The genetic defect responsible for DMD has been known for over 25 years, yet at present there is neither cure nor effective treatment for DMD. During early disease onset, the mdx mouse has been validated as an animal model for DMD and use of this model has led to valuable but incomplete insights into the disease process. For example, immune cells are thought to be responsible for a significant portion of muscle cell death in the mdx mouse; however, the role and time course of the immune response in the dystrophic process have not been well described. In this paper we constructed a simple mathematical model to investigate the role of the immune response in muscle degeneration and subsequent regeneration in the mdx mouse model of Duchenne muscular dystrophy. Our model suggests that the immune response contributes substantially to the muscle degeneration and regeneration processes. Furthermore, the analysis of the model predicts that the immune system response oscillates throughout the life of the mice, and the damaged fibers are never completely cleared.

Compartments: Skeletal_muscle (size 1) NCIT:C13050

Species
- CD4+_T_Helper_cells_(H): symbol H; initial 0; CL:0000492
- Damaged_fibres_(D): symbol D; initial 0; BTO:0000888; NCIT:C61555
- Macrophages_(M): symbol M; initial 400
- CD8+_cytotoxic_T_lymphocytes_(C): symbol C; initial 4; CL:0000794
- Normal_fibres_(N): symbol N; initial 100; BTO:0000888
- Regenerative_fibres_(R): symbol R; initial 0; BTO:0000888; NCIT:C17083

Reactions
1. T_helper_cells_creation: (nothing) => CD4+_T_Helper_cells_(H)
   modifiers: Damaged_fibres_(D) (raises the rate), Macrophages_(M) (raises the rate)
   rate = compartment * Rate_Law_for_reaction(bH, k1, D, M)
   CL:0000492, NCIT:C42620
2. T_helper_cells_degradation: CD4+_T_Helper_cells_(H) => (nothing)
   rate = compartment * dH * H
   CL:0000492, NCIT:C61559
3. T_lymphocytes_creation: (nothing) => CD8+_cytotoxic_T_lymphocytes_(C)
   modifiers: Damaged_fibres_(D) (raises the rate), CD4+_T_Helper_cells_(H) (raises the rate)
   rate = compartment * Rate_Law_for_reaction(bC, k2, D, H)
   CL:0000794, NCIT:C42620
4. T_lymphocytes_degradation: CD8+_cytotoxic_T_lymphocytes_(C) => (nothing)
   rate = compartment * dC * C
   CL:0000794, NCIT:C61559
5. Macrophage_creation: (nothing) => Macrophages_(M)
   modifier: Damaged_fibres_(D) (raises the rate)
   rate = compartment * Rate_Law_for_reaction_4(bM, k3, D, M)
   NCIT:C42620
6. Macrophage_degradation: Macrophages_(M) => (nothing)
   rate = compartment * dM * M
   NCIT:C61559
7. Fibre_damage: Normal_fibres_(N) => Damaged_fibres_(D)
   modifiers: CD8+_cytotoxic_T_lymphocytes_(C), Normal_fibres_(N)
   rate = compartment * Rate_Law_for_reaction_6(k5, C, N, alpha)
   BTO:0000888, NCIT:C61555
8. Fibre_regeneration: Damaged_fibres_(D) => Regenerative_fibres_(R)
   modifier: Macrophages_(M) (raises the rate)
   rate = compartment * Rate_Law_for_reaction_6(k6, M, D, dD)
   BTO:0000888, NCIT:C17083
9. Fibre_normalisation: Regenerative_fibres_(R) => Normal_fibres_(N)
   rate = compartment * k4 * R
   BTO:0000888

Rules and equations
- bC = dC * C0
- bH = dH * H0
- bM = dM * M0
- alpha = h / ((time + 1e-11) * sigma * (2 * pi)^0.5) * exp((-(ln(time + 1e-11) - m)^2) / (2 * sigma^2))

Functions
- Rate_Law_for_reaction_4(bm, k3, D, M) = bm + k3 * D * M
- Rate_Law_for_reaction(bH, k1, D, M) = bH + k1 * D * M
- Rate_Law_for_reaction_6(k5, C, N, alpha) = k5 * C * N + alpha * N

Parameters
k1 = 0.0341; k2 = 0.115375; k3 = 0.766576; k4 = 0.123848; k5 = 0.00409948; k6 = 0.000323097; dH = 1; dC = 1.61511; dM = 0.781155; dD = 1.34671; H0 = 0; C0 = 4
M0 = 400; sigma = 2.2; m = 4.22686; h = 0.511657